conserved hypothetical protein (PA2982)

Organism: Pseudomonas aeruginosa PAO1
Location: Unknown
General function: transport
Specific function: transporter activity

Gene Ontology:
Component: membrane
Function: transporter activity
Process: transport